Reaction: nitrite (MNXM107) + 6 e(-) (MNXM861) = NH4(+) (MNXM729302) + 2 H2O (WATER)
Not balanced or not checked.

The same reaction in each source database:
- MetaCyc: nitrite + 8 H+ + 6 E- => ammonium + 2 H2O
- ModelSEED: 7 H+ + Nitrite + 6 e- = 2 H2O + NH3

Names: RXN0-6954.c

Source identifiers: MetaCyc RXN-13578, ModelSEED rxn28790
MetaNetX MNXR151225
